A lipid-related gene of Saccharomyces cerevisiae S288c (LIPID MAPS Proteome Database).

EC Number: 4.2.1.134
Catalytic Activity: A very-long-chain (3R)-3-hydroxyacyl-CoA = a very-long-chain trans-2,3-dehydroacyl-CoA + H(2)O. {ECO:0000269 PubMed:17719544, ECO:0000269 PubMed:18272525}.
Function: Responsible for the dehydration step in very long-chain fatty acid (VLCFA) synthesis. {ECO:0000269 PubMed:17719544, ECO:0000269 PubMed:18272525}.
Similarity: Belongs to the very long-chain fatty acids dehydratase HACD family. {ECO:0000305}.
Subcellular Location: Endoplasmic reticulum membrane; Multi-pass membrane protein. Vacuole membrane; Multi-pass membrane protein.
KEGG pathways: Biosynthesis of unsaturated fatty acids; Fatty acid elongation
BioCyc pathways: fatty acid beta-oxidation (peroxisome)
GO function: 3-hydroxyacyl-CoA dehydratase activity (IMP); enoyl-CoA hydratase activity (IDA)
GO process: fatty acid elongation (IMP); sphingolipid biosynthetic process (IMP); vacuolar transport (IMP)
GO component: fungal-type vacuole (IDA); integral component of endoplasmic reticulum membrane (IDA)
Domains: Protein-tyrosine phosphatase-like, PTPLA

Together, these records describe PHS1, enoyl-CoA hydratase PHS1 (Saccharomyces cerevisiae S288c).